Hydrogen sulfide biosynthesis in Salmonella schwarzengrund (strain CVM19633)

Class: Sulfur metabolism

Sub-pathway: sulfite from sulfate
Step 1 of 3: Sulfate adenylyltransferase subunit 2, gene cysD (SeSA_A3086), UniProt B4TTW6, EC 2.7.7.4
  sulfate + ATP + H(+) = adenosine 5'-phosphosulfate + diphosphate [RHEA:18133]
  Evidence for the pathway: by sequence model
Step 1 of 3: Sulfate adenylyltransferase subunit 1, gene cysN (SeSA_A3085), UniProt B4TTW5, EC 2.7.7.4
  sulfate + ATP + H(+) = adenosine 5'-phosphosulfate + diphosphate [RHEA:18133]
  Evidence for the pathway: by sequence model
Step 2 of 3: Adenylyl-sulfate kinase, gene cysC (SeSA_A3084), UniProt B4TTW4, EC 2.7.1.25
  adenosine 5'-phosphosulfate + ATP = 3'-phosphoadenylyl sulfate + ADP + H(+) [RHEA:24152]
  Evidence for the pathway: by sequence model
Step 3 of 3: Phosphoadenosine 5'-phosphosulfate reductase, gene cysH (SeSA_A3100), UniProt B4TTX7, EC 1.8.4.8
  [thioredoxin]-disulfide + sulfite + adenosine 3',5'-bisphosphate + 2 H(+) = [thioredoxin]-dithiol + 3'-phosphoadenylyl sulfate [RHEA:11724]
  Location: Cytoplasm
  Function: Catalyzes the formation of sulfite from phosphoadenosine 5'-phosphosulfate (PAPS) using thioredoxin as an electron donor.
  Evidence for the pathway: by sequence model

Sub-pathway: hydrogen sulfide from sulfite (NADPH route)
Step 1 of 1: Sulfite reductase [NADPH] hemoprotein beta-component, gene cysI (SeSA_A3101), UniProt B4TTX8, EC 1.8.1.2
  hydrogen sulfide + 3 NADP(+) + 3 H2O = sulfite + 3 NADPH + 4 H(+) [RHEA:13801]
  Cofactors: siroheme, [4Fe-4S] cluster
  Function: Component of the sulfite reductase complex that catalyzes the 6-electron reduction of sulfite to sulfide. This is one of several activities required for the biosynthesis of L-cysteine from sulfate.
  Evidence for the pathway: by sequence model
